FAU (Finkel-Biskis-Reilly murine sarcoma virus (FBR-MuSV) ubiquitously expressed)
Signalling relations curated in SPIKE. Organism: Homo sapiens.

Member of: 40S ribosomal complex (complex); Ribosomal proteins (family)
Interacts with: COPS6 (IP) [PMID 16169070]; RET (IP) [PMID 15677445]; EIF1B (Y2H) [PMID 17145710]; MAP3K14 (Y2H) [PMID 14743216, 17145710]